chromopyrrolate (cpd23085) in ModelSEED biochemistry

formula C22H13N3O4, charge -2, mass 385.0; SMILES O=C([O-])c1[nH]c(C(=O)[O-])c(-c2c[nH]c3ccccc23)c1-c1c[nH]c2ccccc12; InChIKey FZDVNXHYGMEEDT-UHFFFAOYSA-L

Synonyms: 3,4-di(1H-indol-3-yl)-1H-pyrrole-2,5-dicarboxylate; chromopyrrolate dianion; chromopyrrolic acid

MetaCyc CPD-11786; ChEBI 133898

Formed in:
- 2 2-imino-3-(indol-3-yl)propanoate <=> NH3 + 3 H+ + chromopyrrolate (rxn21219)
- H2O2 + 2 2-imino-3-(indol-3-yl)propanoate => 2 H2O + NH3 + H+ + chromopyrrolate (rxn53043)
Consumed in:
- 3 NADH + 2 O2 + 3 H+ + chromopyrrolate => 3 H2O + 3 NAD + 2 CO2 + K-252c (rxn21220)
- NH3 + H+ + chromopyrrolate => N-[2-(carboxylatoamino)-1,2-bis(1H-indol-3-yl)ethyl]carbamate (rxn41038)
- 2 NADH + 2 O2 + 4 H+ + chromopyrrolate => 3 H2O + 2 NAD + 2 CO2 + K-252c (rxn48222)